MNXR193588: reaction in the MetaNetX namespace

Reaction: a cytosine2501 in 23S rRNA + prephenate + Acceptor = a 5-hydroxycytosine2501 in 23S rRNA + CO2 + a reduced two electron carrier + 3-phenylpyruvate
Not balanced or not checked.

The same reaction in each source database:
- MetaCyc RXN-21990: prephenate + a cytosine2501 in 23S rRNA + an oxidized electron carrier + H+ => 3-phenyl-2-oxopropanoate + a 5-hydroxycytosine2501 in 23S rRNA + CO2 + a reduced two electron carrier
